S-formylglutathione hydrolase
KEGG ortholog K01070
Symbol: frmB, ESD, fghA
EC: 3.1.2.12

Reactions catalysed:
* S-Formylglutathione + H2O <=> Formate + Glutathione (R00527)

Pathways:
* Methane metabolism (map00680)
* Metabolic pathways (map01100)
* Microbial metabolism in diverse environments (map01120)
* Carbon metabolism (map01200)

Functional classification:
* Enzymes > 3. Hydrolases > 3.1  Acting on ester bonds > 3.1.2  Thioester hydrolases > 3.1.2.12  S-formylglutathione hydrolase

Genes in model organisms:
* Homo sapiens (human): ESD
* Mus musculus (house mouse): Esd-ps, Esd
* Drosophila melanogaster (fruit fly): CG4390
* Caenorhabditis elegans (nematode): Y48G10A.1
* Saccharomyces cerevisiae (budding yeast): YJL068C
* Arabidopsis thaliana (thale cress): SFGH
* Escherichia coli K-12 MG1655: frmB, yeiG
* Rattus norvegicus (rat): Esd
* Danio rerio (zebrafish): esd
* Oryza sativa japonica (Japanese rice): 4326513
* Pseudomonas aeruginosa PAO1: PA3628
* Synechocystis sp. PCC 6803: sll0992

Cross-references:
* COG: COG0627
* GO: 0018738
* CAZy: CE1

References:
* Harms N et al. S-formylglutathione hydrolase of Paracoccus denitrificans is homologous to human esterase D: a universal pathway for formaldehyde detoxification? J Bacteriol 178:6296-9 (1996) PMID:8892832
* Gonzalez CF et al. Molecular basis of formaldehyde detoxification. Characterization of two S-formylglutathione hydrolases from Escherichia coli, FrmB and YeiG. J Biol Chem 281:14514-22 (2006) doi:10.1074/jbc.M600996200
